Reaction: H2O + N-Formyl-Met-Ala-Ser <-> Formate + Met-Ala-Ser (SABIO-RK)

Arabidopsis thaliana: peptide deformylase (EC 3.5.1.88), PDF1B (Q9FUZ2). Source: Eukaryotic peptide deformylases. Nuclear-encoded and chloroplast-targeted enzymes in Arabidopsis (PMID 11553738).
  - N-Formyl-Met-Ala-Ser + H2O => Met-Ala-Ser + Formate; rate law Michaelis-Menten; recombinant; pH 8, 25 °C; Vmax 2.167e-05 ± 1.667e-06 mol s^-1 g^-1, concentration(N-Formyl-Met-Ala-Ser) 0 to 0.009 M, kcat/Km(N-Formyl-Met-Ala-Ser) 170 M^-1 s^-1, Km(N-Formyl-Met-Ala-Ser) 0.0032 ± 0.00037 M, kcat 0.54 s^-1
Arabidopsis thaliana: peptide deformylase (EC 3.5.1.88), PDF1A (Q9FV53). Source: Eukaryotic peptide deformylases. Nuclear-encoded and chloroplast-targeted enzymes in Arabidopsis (PMID 11553738).
  - H2O + N-Formyl-Met-Ala-Ser => Met-Ala-Ser + Formate; rate law Michaelis-Menten; recombinant; pH 8, 25 °C; Vmax 3.333e-06 ± 1.667e-07 mol s^-1 g^-1, Km(N-Formyl-Met-Ala-Ser) 0.00071 ± 0.00012 M, kcat/Km(N-Formyl-Met-Ala-Ser) 110 M^-1 s^-1, concentration(N-Formyl-Met-Ala-Ser) 0 to 0.009 M, kcat 0.078 s^-1